# probable transcriptional regulator (PA0159)

Organism: Pseudomonas aeruginosa PAO1
Location: Cytoplasmic
General function: regulation of transcription, DNA-templated
Specific function: sequence-specific DNA binding transcription factor activity

## Gene Ontology
Function: sequence-specific DNA binding transcription factor activity
Process: regulation of transcription, DNA-templated